GRHL3: pathway-derived functional interactions
Reactome functional interaction network. Organism: Homo sapiens.

GRHL3 is acted on by [expression control] BATF, BCL11A, BCL3, BCLAF1, CEBPB, CHD2, CTCF, E2F6, EBF1, EGR1, EP300, FOXA1, FOXA2, HDAC2, IRF4, MAFK, MEF2A, MEF2C, MYC, NFKB1, PAX5, PBX3, POU2F2, RAD21, RXRA, SIX5, SP1, SPI1, SRF, STAT3, TBP, TCF12, USF1, USF2, YY1.